Reaction: 5-(Dihydroxymethyl)furan-2-carbaldehyde + Oxygen <=> 5-Formyl-2-furoate + Hydrogen peroxide
KEGG reaction R10855

[Equation]
5-(Dihydroxymethyl)furan-2-carbaldehyde + Oxygen <=> 5-Formyl-2-furoate + Hydrogen peroxide

[Compounds]
* Oxygen (C00007, O2)
* Hydrogen peroxide (C00027, H2O2)
* 5-Formyl-2-furoate (C20449, C6H4O4)
* 5-(Dihydroxymethyl)furan-2-carbaldehyde (C20900, C6H6O4)

[Substrate-product pairs]
* Oxygen / Hydrogen peroxide (RC02755)
* 5-Formyl-2-furoate / 5-(Dihydroxymethyl)furan-2-carbaldehyde (RC03290)

[Enzymes]
* 5-(hydroxymethyl)furfural oxidase (EC 1.1.3.47)

[Comment]
* a part of multi-step reaction (see R10858, R10853+R10854+R10855+R10856+R10857)

[Cross-references]
* RHEA: 43515
